MNXR162594: Ribonucleoside-diphosphate reductase, nuclear (tryparedoxin)

Reaction: Oxidized tryparedoxin + dADP + H2O = Reduced tryparedoxin + ADP
Not balanced or not checked.

The same reaction in each source database:
- BiGG RNDR1_n (Ribonucleoside-diphosphate reductase, nuclear (tryparedoxin)): DADP C10H12N5O9P2 + H2O H2O + Oxidized tryparedoxin X = ADP C10H12N5O10P2 + Reduced tryparedoxin XH2
